2,4-Dichloroaniline degradation pathway (EAWAG Biocatalysis/Biodegradation Database)

Humans exposed to 2,4-Dichloroaniline for relatively short periods of time are subject to slight skin and eye irritation, blue skin, blue lips or finger nails, dizziness, nausea, shortness of breath, confusion, convulsions. Unconsciousness, or abdominal pain. However, humans subjected to prolonged exposure are prone to the formation of methaemoglobin in their blood supply, which effectively reduces the oxygen carrying capacity of the bloodstream and could rapidly result in death. The substance is particularly toxic to aquatic organisms, which is due to the impediment of the 2,4-Dichloroaniline on the oxygen carrying capacity of the blood supply, thus effectively suffocating the aquatic organism.
2,4-Dichloroaniline present in soil biodegrades relatively slowly. However, 2,4-Dichloroaniline (2,4-DCA) does not sorb onto soil particles very well and as a result may leach into the groundwater. The first step of the biodegradation of 2,4-DCA is the dechlorination of 2,4-DCA with a reductive dehalogenase that remove chlorine from the ortho position to form a monochlorinated aniline that can be readily degraded (Struijs & Rogers, 1989). The second step is an oxidative deamination of chloroaniline to chlorocatechol via a modified ortho-cleavage pathway (Zeyer et al., 1985). With chlorinated anilines, a meta cleavage pathway forms dead end products or suicide (highly reactive) products. The dead end products are a result of the narrow substrate specificity of the catabolic enzymes of benzoate, phenol or aniline degrading microbes that are ineffective at degrading chlorinated analogs.
Organisms known to start this pathway: Aquaspirillum sp. 2C; Brevundimonas diminuta INMI KS-7; Comamonas testosteroni I-2; Delftia acidovorans CA 28; Moraxella sp. G; Paracoccus denitrificans 3CA; Pseudomonas sp.; Pseudomonas sp. JL2.

Reactions in order from the starting compound:
1. 2,4-dichloroaniline reductive dehalogenase (EC 1.97.1.-): 2,4-Dichloroaniline + 2H+ + 2e- => 4-Chloroaniline + HCl; rule bt0029: organoHalide to RH; reference: Struijs J, Rogers JE. Appl Environ Microbiol (1989) 55(10): 2527-31.
2. aniline dioxygenase (EC 1.14.12.-): 4-Chloroaniline + O2 + 2H+ + NADH => 4-Chlorocatechol + NAD+ + NH4+; rule bt0065: 1-Amino-2-unsubstituted aromatic to vic-Dihydroxyaromatic + Amine; reference: Zeyer J, Wasserfallen A, Timmis KN. Appl Environ Microbiol (1985) 50(2): 447-53.

Text map:
               2,4-Dichloroaniline
               anaerobic consortium
                        |
                        | 2,4-dichloroaniline
                        | reductive
                        | dehalogenase
                        |
                        v
                 4-Chloroaniline
              Moraxella sp. strain G
            Pseudomonas sp. strain JL2
           Aquaspirillum sp. strain 2C
            Delftia acidovorans CA 28
            Delftia acidovorans BN3.1
            Comamonas testosteroni I2
        Brevundimonas diminuta INMI KS-7
          Paracoccus denitrificans 3CA
                        |
                        |
                        | 4-chloroaniline
                        | dioxygenase
                        |
                        v
                 4-Chlorocatechol
                        |
                        |
                        |
                        |
                        |
                        V
                     to the
          2,4-Dichlorophenoxyacetic Acid
                     Pathway